cis-Homoaconitate (cpd02483) in ModelSEED biochemistry

formula C7H5O6, charge -3, mass 185.0; SMILES O=C([O-])/C=C(/CCC(=O)[O-])C(=O)[O-]; InChIKey BJYPZFUWWJSAKC-ARJAWSKDSA-K

Synonyms: (1Z)-but-1-ene-1,2,4-tricarboxylate; (Z)-1,2,4-But-1-enetricarboxylic acid; (Z)-1,2,4-but-1-enetricarboxylic acid; (Z)-But-1-ene-1,2,4-tricarboxylate; (Z)-but-1-ene-1,2,4-tricarboxylate; 3-carboxyhex-2-enedioate; Homo-cis-aconitate; but-1-ene-1,2,4-tricarboxylate trianion

KEGG C04002; MetaCyc HOMO-CIS-ACONITATE; ChEBI 58174; BiGG b124tc, hacon_C, hacon_T

Formed in:
- Homocitrate <=> H2O + cis-Homoaconitate (rxn02466, EC 4.2.1.114)
- Homoisocitrate <=> H2O + cis-Homoaconitate (rxn03034, EC 4.2.1.114, 4.2.1.36)
- S-homocitrate <=> H2O + cis-Homoaconitate (rxn10599)
Consumed in:
- H2O + cis-Homoaconitate <=> threo-isohomocitrate (rxn10472)